Possible Homo sapiens genes, matched automatically to the figure's text: LDHA, LDHB, HK2, HK1, PHGDH, GPT
Possible Mus musculus genes, matched automatically to the figure's text: Ldha, Ldhb, Hk2, Hk1, Phgdh, Gpt

Caption: Glucose is taken up into the cell by glucose transporters (GLUT) and phosphorylated by hexokinases HK1 and HK2. Glucose 6-phosphate (P) and its downstream intermediates can either be converted to pyruvate or fuel biosynthesis through the hexosamine biosynthesis pathway, the pentose phosphate pathway (PPP), via glycerol 3-P production or via serine biosynthesis pathways. Hexosamine has a key role in glycosylation. The PPP provides ribose 5-P for nucleotide synthesis and NADPH. Glycerol 3-P provides the backbone for lipid synthesis. Serine biosynthesis has a key part in amino acid metabolism and nucleotide metabolism through control of one-carbon (1C) metabolism (see Fig. ). Pyruvate can either enter the tricarboxylic acid (TCA) cycle as acetyl-CoA through the mitochondrial pyruvate carrier (MPC) and pyruvate dehydrogenase, be converted to lactate by lactate dehydrogenase (LDH) and exported through the monocarboxylate transporter (MCT) or be converted to alanine via glutamic–pyruvic transaminase (GPT). Inhibitors (blue) and activators (purple) of key enzymes (red) or transporters (white) are shown. In addition to producing energy by contributing reducing equivalents to the electron transport chain, the TCA cycle is an important source of aspartate for nucleotide metabolism (see Fig. ). The conversion of pyruvate to lactate has a key role in maintaining cellular NAD+ to NADH ratios. aKG, α-ketoglutarate; OAA, oxaloacetate; PDH, pyruvate dehydrogenase; PHGDH, phosphoglycerate dehydrogenase; PKM2, pyruvate kinase muscle isozyme 2; SHMT, serine hydroxymethyl transferase.
Paper: Targeting cancer metabolism in the era of precision oncology. Zachary E. Stine, et al. Nat Rev Drug Discov. 2022;21(2):141-162. PMC8641543, F2
Pathway figure: Inhibitors of glucose metabolism
